Organism: Clostridium botulinum (strain 657 / Type Ba4)

Member: Fructose-1,6-bisphosphatase class 3, gene fbp (CLJ_B0592), UniProt C3L0R6, EC 3.1.3.11
  beta-D-fructose 1,6-bisphosphate + H2O = beta-D-fructose 6-phosphate + phosphate [RHEA:11064]
  Cofactors: Mn(2+)
  Evidence for the pathway: by sequence model

Pathway: gluconeogenesis (carbohydrate biosynthesis) in Clostridium botulinum (strain 657 / Type Ba4).
